Pathway figure: Present and Future: Crosstalks Between Polycystic Ovary Syndrome and Gut Metabolites Relating to Gut Microbiota
Paper: Present and Future: Crosstalks Between Polycystic Ovary Syndrome and Gut Metabolites Relating to Gut Microbiota. Mingmin Zhang, et al. Front Endocrinol (Lausanne). 2022;13:933110. PMC9343597, F1
Automatic matches of the figure's words to Homo sapiens gene names (unchecked): BAS, PYY, SHBG

Caption: Crosstalk between PCOS and gut metabolites. PCOS, polycystic ovary syndrome; BAs, bile acids; SCFAs, short-chain fatty acids; BCAAs, branched-chain amino acids; IGN, intestinal gluconeogenesis; LPS, lipopolysaccharide; GLP-1, glucagon-like peptide 1; PYY, peptide YY; 5-HT, 5-hydroxytryptamine; LH, luteinizing hormone; SHBG, sex hormone–binding globulin. PCOS disturbs intestinal microbial homeostasis and metabolites, which may be linked to the insulin signaling pathway, steroid hormone levels, glucose metabolism, lipid metabolism, and immunological homeostasis etc., all of which are involved in PCOS pathogenesis, thus forming a vicious cycle.
